# MerR regulon

Organism: Alteromonas macleodii 'Deep ecotype'
Source: RegPrecise 3
Regulator type: Transcription factor
Regulation mode: activator
Size: 10 genes in 4 operons
Method: comparative genomics reconstruction; positions are relative to the first gene's start codon

Regulated operons:
- merT2-merP2-merC2-merA2-merD2. Site: ACTCCGTACTTAGGTACATGCA at -83 (score 5). Genes: merT2 (MADE_01411): Mercury uptake inner membane protein; merP2 (MADE_01410): Periplasmic mercury(+2) binding protein; merC2 (MADE_01409): Mercury uptake inner membane protein; merA2 (MADE_01408): Mercuric ion reductase (EC 1.16.1.1); merD2 (MADE_01407): Mercuric resistance operon coregulator.
- merT4. Site: ACAGCGTACATTAGTACGGCAT at -61 (score 5.2). Genes: merT4 (MADE_02957): Mercury uptake inner membane protein.
- merT3-merP3. Site: ACTCGGTACCACGGTACTGAGT at -149 (score 5.3). Genes: merT3 (MADE_02959): Mercury uptake inner membane protein; merP3 (MADE_02958): Periplasmic mercury(+2) binding protein.
- merA-merB. Site: ACTCCGTACAATGGTACGGCGT at -10 (score 6.1). Genes: merA (MADE_02949): Mercuric ion reductase (EC 1.16.1.1); merB (MADE_02948): Organomercurial lyase.

Biological process: Mercury resistance
Effector: Mercury ion, (Hg2+)
Regulator family: MerR
Regulator locus tag: MADE_02950, MADE_01412, MADE_02955, MADE_02041
Regulog: MerR - Alteromonadales
